MNXR204088: reaction in the MetaNetX namespace

Reaction: UDP-N-acetyl-alpha-D-galactosamine + alpha-L-fucose = UDP + N-acetyl-alpha-D-galactosamine 1-phosphate
Not balanced or not checked.
Compounds:
- UDP-N-acetyl-alpha-D-galactosamine (MNXM1100890; chebi:67138), C17H25N3O17P2, charge -2, SMILES CC(=O)N[C@H]1[C@@H](OP(=O)([O-])OP(=O)([O-])OC[C@H]2O[C@@H](N3C=CC(=O)NC3=O)[C@H](O)[C@@H]2O)O[C@H](CO)[C@H](O)[C@@H]1O
- alpha-L-fucose (MNXM1364298; chebi:42548), C6H12O5, charge 0, SMILES C[C@@H]1O[C@@H](O)[C@@H](O)[C@H](O)[C@@H]1O
- UDP (MNXM1102128; chebi:58223), C9H11N2O12P2, charge -3, SMILES O=C1C=CN([C@@H]2O[C@H](COP(=O)([O-])OP(=O)([O-])[O-])[C@@H](O)[C@H]2O)C(=O)N1
- N-acetyl-alpha-D-galactosamine 1-phosphate (MNXM1105799; chebi:61970), C8H14NO9P, charge -2, SMILES CC(=O)N[C@H]1[C@@H](OP(=O)([O-])[O-])O[C@H](CO)[C@H](O)[C@@H]1O

The same reaction in each source database:
- VMH ABO5g: UDP-N-acetyl-D-galactosamine(2-) + Type IIIH glycolipid => h + UDP + Type IIIA glycolipid
- VMH HMR_0887: UDP-N-acetyl-D-galactosamine(2-) + Type IIIH glycolipid => h + UDP + Type IIIA glycolipid
